Curated chemical-gene interactions, Comparative Toxicogenomics Database
Organism: Salmo salar

Effects on cell and tissue processes:
- [Dichlorodiphenyl Dichloroethylene affects regulation of cellular amino acid metabolic process] which results in increased abundance of the compound, in Hepatocytes, Cells, Cultured (PMID 29148584)

Compound: Cysteine (MeSH D003545)
